Relations of Homo sapiens EEA1 in Comparative Toxicogenomics Database, through Pathway Commons
Gene-to-gene relations here were derived automatically, often by joining two papers through a shared chemical. They need not mean that one gene acts on the other.

EEA1 has its expression controlled by NOG [PMID 27188386].
EEA1 has its state changed by AQP7 [PMID 11972053, 32406909]; AQP9 [PMID 11972053, 19341753, 32406909]; AS3MT [PMID 28537708, 32406909]; CTSL [PMID 23968587, 32406909]; GSTO1 [PMID 16930657, 32406909]; PNP [PMID 12928150, 19248796, 32406909]; SLCO1B1 [PMID 16479312, 32406909].
EEA1 is affected by (-)-epigallocatechin 3-gallate [PMID 22079256]; 2,2',4,4'-Tetrabromodiphenyl ether [PMID 31675489]; 2,4,6-tribromophenol [PMID 31675489]; Arsenic [PMID 25304211]; Bisphenol B [PMID 34186270]; FR900359 [PMID 37730182]; Gold [PMID 25523186]; Mercury [PMID 16823088]; N(alpha)-methyl-L-tryptophan [PMID 31054353]; Resveratrol [PMID 23557933]; aristolochic acid A [PMID 33212167]; arsenite(3-) [PMID 32406909]; benzo[a]pyrene diol epoxide I [PMID 19150397]; bisphenol A [PMID 37567409]; cadmium dichloride [PMID 18804290, 26472689]; cadmium sulfate [PMID 18654764]; caffeine [PMID 35688186]; chloroquine [PMID 29940786]; cisplatin [PMID 27392435]; cobalt dichloride [PMID 18654764]; crocidolite asbestos [PMID 18687144]; deguelin [PMID 33512557]; dorsomorphin [PMID 27188386]; doxorubicin [PMID 29803840]; ethyl methanesulfonate [PMID 23649840].
EEA1 is affected by geldanamycin [PMID 26705709]; ivermectin [PMID 32959892]; lead(II) chloride [PMID 18654764]; methyl methanesulfonate [PMID 23649840]; nickel atom [PMID 23195993]; paracetamol [PMID 21420995]; perfluorooctane-1-sulfonic acid [PMID 27153767, 37528559]; phorbol 13-acetate 12-myristate [PMID 22683840]; potassium chromate [PMID 22079256]; sunitinib [PMID 31533062]; testosterone [PMID 33359661]; thifluzamide [PMID 33512557]; thimerosal [PMID 27188386]; trichostatin A [PMID 24935251]; valproic acid [PMID 26272509, 27188386, 28001369, 37505509]; vorinostat [PMID 27188386].
EEA1 is in a complex with G3BP1.